Organism: Escherichia coli (strain SMS-3-5 / SECEC)

Sub-pathway: L-histidine from 5-phospho-alpha-D-ribose 1-diphosphate
Step 1 of 9: ATP phosphoribosyltransferase, gene hisG (EcSMS35_1041), UniProt B1LP22, EC 2.4.2.17
  1-(5-phospho-beta-D-ribosyl)-ATP + diphosphate = 5-phospho-alpha-D-ribose 1-diphosphate + ATP [RHEA:18473]
  Cofactors: Mg(2+)
  Regulation: Feedback inhibited by histidine.
  Location: Cytoplasm
  Function: Catalyzes the condensation of ATP and 5-phosphoribose 1-diphosphate to form N'-(5'-phosphoribosyl)-ATP (PR-ATP). Has a crucial role in the pathway because the rate of histidine biosynthesis seems to be controlled primarily by regulation of HisG enzymatic activity.
  Evidence for the pathway: by sequence model
Step 4 of 9: 1-(5-phosphoribosyl)-5-[(5-phosphoribosylamino)methylideneamino] imidazole-4-carboxamide isomerase, gene hisA (EcSMS35_1036), UniProt B1LP17, EC 5.3.1.16
  1-(5-phospho-beta-D-ribosyl)-5-[(5-phospho-beta-D-ribosylamino)methylideneamino]imidazole-4-carboxamide = 5-[(5-phospho-1-deoxy-D-ribulos-1-ylimino)methylamino]-1-(5-phospho-beta-D-ribosyl)imidazole-4-carboxamide [RHEA:15469]
  Location: Cytoplasm
  Evidence for the pathway: by sequence model
Step 5 of 9: Imidazole glycerol phosphate synthase subunit HisF, gene hisF (EcSMS35_1035), UniProt B1LP16, EC 4.3.2.10
  5-[(5-phospho-1-deoxy-D-ribulos-1-ylimino)methylamino]-1-(5-phospho-beta-D-ribosyl)imidazole-4-carboxamide + L-glutamine = D-erythro-1-(imidazol-4-yl)glycerol 3-phosphate + 5-amino-1-(5-phospho-beta-D-ribosyl)imidazole-4-carboxamide + L-glutamate + H(+) [RHEA:24793]
  Location: Cytoplasm
  Evidence for the pathway: by sequence model
Step 7 of 9: Histidinol-phosphate aminotransferase, gene hisC (EcSMS35_1039), UniProt B1LP20, EC 2.6.1.9
  L-histidinol phosphate + 2-oxoglutarate = 3-(imidazol-4-yl)-2-oxopropyl phosphate + L-glutamate [RHEA:23744]
  Cofactors: pyridoxal 5'-phosphate
  Evidence for the pathway: by sequence model

Pathway: L-histidine biosynthesis (amino-acid biosynthesis) in Escherichia coli (strain SMS-3-5 / SECEC).
